superpathway of C28 brassinosteroid biosynthesis

Organism: Arabidopsis thaliana
Source: AraCyc 15.0

Identifier: PWY-6544
Sub-pathways: brassinosteroid biosynthesis II
Evidence: experimental
References: PMID 17138693, 12529536

Summary:
Brassinosteroids (BRs) are steroidal hormones that regulate the growth and development of plants. The most abundant and widely occurring BRs are C28 steroids, and among them, brassinolide (BL) is the most biologically active one. The biosynthesis pathway of BL was initially elucidated by extensive metabolic studies which suggested parallel-branched pathways, namely the early and late C-6 oxidation pathways (brassinosteroid biosynthesis I). In all plant species examined to date, the 6-deoxo intermediates are predominant indicating that the late C-6 oxidation branch is the main route. Following the identification and biochemical characterization of CYP P450s involved in BR biosynthesis, an early C-22 oxidation branch (brassinosteroid biosynthesis II) was proposed which was indicated to be the dominant route leading to BL biosynthesis. More recently, a new shortcut via C-23 hydroxylation following C-22 oxidation was demonstrated (brassinosteroid biosynthesis II). Additional modifications (for example, lactonization) of the intermediates have also been reported [PMID 18685225]. The BL biosynthesis pathway may be best represented as a grid where substantial interconnections between the different proposed routes exist [PMID 17138693, 12529536].

Reaction steps:
1. H+ + teasterone + NADPH + oxygen => 7-oxateasterone + NADP+ + H2O (EC 1.14.13; RXN-11537)
   enzyme: 7-oxateasterone synthase, encoded by CYP85A2 (AT3G30180.1); evidence: experimental, PMID 18685225
   enzyme: 7-oxateasterone synthase, encoded by CYP85A1 (AT5G38970.1)
2. 7-oxateasterone => 7-oxatyphasterol (RXN-11539)
   no enzyme is linked to this step in the database
3. H+ + typhasterol + NADPH + oxygen => 7-oxatyphasterol + NADP+ + H2O (EC 1.14.13; RXN-11538)
   enzyme: 7-oxatyphasterol synthase, encoded by CYP85A1 (AT5G38970.1)
   enzyme: 7-oxatyphasterol synthase, encoded by CYP85A2 (AT3G30180.1); evidence: experimental, PMID 18685225
[brassinosteroid biosynthesis II]
4. campesterol => campest-4-en-3β-ol (EC 5.3.3.1; RXN-709)
   enzyme: Δ5-3-ketosteroid isomerase, gene not recorded; evidence: experimental, PMID 10398719
   enzyme: Δ5-Δ4-isomerase, gene not recorded; evidence: experimental, PMID 10398719
5. campest-4-en-3β-ol + NAD+ => campest-4-en-3-one + NADH + H+ (EC 1.1.1.357; RXN-710)
   enzyme: 3β-hydroxylsteroid dehydrogenase, gene not recorded; evidence: experimental, PMID 10398719
   enzyme: 3β-hydroxysteroid dehydrogenase, gene not recorded; evidence: experimental, PMID 10398719
6. H+ + campest-4-en-3-one + oxygen + NADPH => (22α)-hydroxy-campest-4-en-3-one + H2O + NADP+ (EC 1.14.13; RXN-4231)
   enzyme: campest-4-en-3-one hydroxylase, encoded by AT5G14400.2; evidence: computational
   enzyme: campest-4-en-3-one hydroxylase, encoded by CYP90B1 (AT3G50660.1); evidence: experimental, PMID 11489171, 10377996
7. H+ + campesterol + oxygen + NADPH => (22α)-hydroxy-campesterol + H2O + NADP+ (EC 1.14.13; RXN-4225)
   enzyme: campesterol 22α-hydroxylase, encoded by CYP90B1 (AT3G50660.1); evidence: experimental, PMID 16460510, 10377996, 11489171. Note: The dissociating constant of recombinant DWF4 for campesterol is 0.46 μM [PMID 16460510].
   enzyme: campesterol,NADPH:oxygen oxidoreductase, encoded by AT5G14400.2; evidence: computational
8. (22α)-hydroxy-campesterol + an oxidized electron acceptor => (22α)-hydroxy-campest-4-en-3-one + a reduced electron acceptor (EC 1.1.99; RXN-4226)
   enzyme: enzyme, encoded by SAX1; evidence: experimental, PMID 10377996
9. H+ + (22α)-hydroxy-campest-4-en-3-one + NADPH => (22S,24R)-22-hydroxy-5α-ergostan-3-one + NADP+ (EC 1.3.1; RXN-4229)
   enzyme: 3-oxo-5α-steroid 4-dehydrogenase, encoded by DET2 (AT2G38050.1); evidence: experimental, PMID 10377996
   follows step 6
10. H+ + campest-4-en-3-one + NADPH => (5α)-campestan-3-one + NADP+ (EC 1.3.1; RXN-711)
   enzyme: campest-4-en-3-one,NADPH:steroid 5α-reductase, encoded by DET2 (AT2G38050.1); evidence: experimental, PMID 10377996
   enzyme: (24R)-24-methylcholest-4-en-3-one 5α-reductase, encoded by DET2 (AT2G38050.1); evidence: experimental, PMID 10398719
   follows step 5
11. H+ + (5α)-campestan-3-one + oxygen + NADPH => (22S,24R)-22-hydroxy-5α-ergostan-3-one + H2O + NADP+ (EC 1.14.13; RXN-4230)
   enzyme: (5α)-campestan-3-one hydroxylase, encoded by AT5G14400.2; evidence: computational
   enzyme: (5α)-campestan-3-one 22α-hydroxylase, encoded by CYP90B1 (AT3G50660.1); evidence: author statement, experimental, PMID 11489171, 10377996. Note: This hypothetical activity is proposed by Ephritikhine [PMID 10377996]. However, a later paper that focuses on characterizing the biochemical activity of this enzyme suggests that the abundance of this substrate is likely quite low in Arabidopsis. Therefore, the authors propose that this enzyme works primarily on campesterol and campestanol [PMID 16460510].
12. (22S,24R)-22-hydroxy-5α-ergostan-3-one + a reduced electron acceptor => 6-deoxocathasterone + an oxidized electron acceptor (EC 1.1; RXN-4228)
   no enzyme is linked to this step in the database
   follows step 9
13. (5α)-campestan-3-one + a reduced electron acceptor => campestanol + an oxidized electron acceptor (EC 1.1; RXN-712)
   no enzyme is linked to this step in the database
   follows step 10
14. H+ + campestanol + oxygen + NADPH => 6-deoxocathasterone + H2O + NADP+ (EC 1.14.13; RXN-773)
   enzyme: campestanol 22α-hydroxylase, encoded by CYP90B1 (AT3G50660.1); evidence: experimental, PMID 16460510, 11489171. Note: The dissociating constant of recombinant DWF4 for campestanol is 1.93 μM [PMID 16460510].
   enzyme: campestanol hydroxylase, encoded by AT5G14400.2; evidence: computational
15. 6-deoxocathasterone + oxygen + a reduced electron acceptor => 6-deoxoteasterone + H2O + an oxidized electron acceptor (EC 1.14.99; RXN-774)
   enzyme: 6-deoxocathasterone hydroxylase, encoded by CYP90A1 (AT5G05690.1); evidence: experimental, PMID 8612270
   follows step 12
16. 6-deoxoteasterone + an oxidized electron acceptor => 3-dehydro-6-deoxoteasterone + a reduced electron acceptor (EC 1.1; RXN-775)
   no enzyme is linked to this step in the database
17. (22S,24R)-22-hydroxy-5α-ergostan-3-one + oxygen + NADPH + H+ => 3-dehydro-6-deoxoteasterone + NADP+ + H2O (EC 1.14.13.112; RXN-11101)
   enzyme: (22S)-22-hydroxy-5alpha-campestan-3-one C-23 hydroxylase, encoded by CYP90D1 (AT3G13730.1); Km (22S,24R)-22-hydroxy-5α-ergostan-3-one 0.73 µM; evidence: experimental, PMID 17138693
   enzyme: (22S)-22-hydroxy-5alpha-campestan-3-one C-23 hydroxylase, encoded by CYP90C1 (AT4G36380.1); Km (22S,24R)-22-hydroxy-5α-ergostan-3-one 8.61 µM; evidence: experimental, PMID 17138693
   follows step 9
18. H+ + (22α)-hydroxy-campest-4-en-3-one + NADPH + oxygen => (22R,23R)-22,23-dihydroxy-campest-4-en-3-one + NADP+ + H2O (EC 1.14.13; RXN-11530)
   enzyme: (22S)-22-hydroxy-campest-4-en-3-one C-23 hydroxylase, encoded by CYP90C1 (AT4G36380.1); Km (22α)-hydroxy-campest-4-en-3-one 4.94 µM; evidence: experimental, PMID 17138693
   enzyme: (22S)-22-hydroxy-campest-4-en-3-one C-23 hydroxylase, encoded by CYP90D1 (AT3G13730.1); Km (22α)-hydroxy-campest-4-en-3-one 0.77 µM; evidence: experimental, PMID 17138693
   follows step 8
19. H+ + (22α)-hydroxy-campesterol + NADPH + oxygen => (22R,23R)-22,23-dihydroxycampesterol + NADP+ + H2O (EC 1.14.13; RXN-11529)
   enzyme: (22S)-22-hydroxy-campesterol C-23 hydroxylase, encoded by CYP90C1 (AT4G36380.1); Km (22α)-hydroxy-campesterol 19.4 µM; evidence: experimental, PMID 17138693
   enzyme: (22S)-22-hydroxy-campesterol C-23 hydroxylase, encoded by CYP90D1 (AT3G13730.1); Km (22α)-hydroxy-campesterol 18.1 µM; evidence: experimental, PMID 17138693
   follows step 7
20. (22R,23R)-22,23-dihydroxycampesterol + an oxidized electron acceptor => (22R,23R)-22,23-dihydroxy-campest-4-en-3-one + a reduced electron acceptor (EC 1.1.99; RXN-11533)
   no enzyme is linked to this step in the database
21. (22R,23R)-22,23-dihydroxy-campest-4-en-3-one + a reduced electron acceptor => 3-dehydro-6-deoxoteasterone + an oxidized electron acceptor (EC 1.1; RXN-11534)
   no enzyme is linked to this step in the database
   follows step 18
22. 3-dehydro-6-deoxoteasterone + a reduced electron acceptor => 6-deoxotyphasterol + an oxidized electron acceptor (EC 1.1; RXN-776)
   no enzyme is linked to this step in the database
   follows step 17, 16
23. a reduced electron acceptor + (22S,24R)-22-hydroxy-5α-ergostan-3-one => 3-epi-6-deoxocathasterone + an oxidized electron acceptor (EC 1.1.99; RXN-11532)
   no enzyme is linked to this step in the database
   follows step 9
24. H+ + 3-epi-6-deoxocathasterone + NADPH + oxygen => 6-deoxotyphasterol + NADP+ + H2O (EC 1.14.13; RXN-11531)
   enzyme: 3-epi-6-deoxocathasterone C-23 hydroxylase, encoded by CYP90C1 (AT4G36380.1); Km 3-epi-6-deoxocathasterone 6.61 µM; evidence: experimental, PMID 17138693
   enzyme: 3-epi-6-deoxocathasterone C-23 hydroxylase, encoded by CYP90D1 (AT3G13730.1); Km 3-epi-6-deoxocathasterone 1.06 µM; evidence: experimental, PMID 17138693

Genes (9): BR6OX2, BR6OX1, CYP724A1, DWF4, SAX1, DET2, CPD, CYP90D1, ROT3
